Sp7 (MGI:MGI:2153568)
GO-CAM causal activity model. Organism: Mus musculus.

Annotated activities:
- Sp7 has DNA binding [direct assay: PMID 11792318]
- Sp7 acts causally upstream of or within osteoblast differentiation [mutant phenotype: PMID 11792318]
- Sp7 acts causally upstream of or within regulation of transcription by RNA polymerase II [direct assay: PMID 11792318]
Other statements:
- Sp7 (located in cytoplasm) [direct assay: PMID 22886301]
- Sp7 (located in nucleus) [direct assay: PMID 11792318]